SynGO synapse annotation of Sh3gl2
GO-CAM causal activity model. Organism: Mus musculus.
Rationale: Fig.7: "Endophilin A1 regulates spine morphogenesis via modulating actin cytoskeleton reorganization" - "Quantitative results showed that there was about 2-fold decrease in the intensity of LifeAct-mCherry in spines of neurons silenced for endophilin A1 or p140Cap than that in control (Figure 7B), indicating a decrease in F-actin enrichment in spines by downregulation of the endophilin A1-p140Cap pathway. Moreover, immunofluorescence staining showed that knockdown of endophilin A1 also caused a decrease in the intensity of p140Cap signals in spines (Figure 7C and and7D).7D). Consistently, immunoblotting analysis detected a decrease in p140Cap protein levels in the PSD fraction of endophilin A1-silenced neurons (Figure 7E and and7F).7F). Moreover, knockdown of endophilin A1 or p140Cap reduced the protein levels of cortactin and PSD95 but not drebrin, another cytoskeleton regulator, in the PSD fraction (Figure 7E, 7G-7J). . Together, these data indicate that endophilin A1 regulates the distribution of both p140Cap and cortactin in dendritic spines to modulate enrichment of F-actin during spine morphogenesis." Fig.8: "Endophilin A1-p140Cap regulates spine morphogenesis, synapse formation and synaptic function through cortactin" - "we analyzed spine morphology and synapse formation of cultured hippocampal neurons co-transfected with endophilin A1-shRNA and Flag-tagged cortactin expression constructs. The defects in spine morphology and synapse formation indicated by PSD95 or SYP puncta on dendrites of endophilin A1-silenced neurons were fully rescued by overexpression of cortactin (Figure 8A-8H). Furthermore, the decreased frequency of mEPSCs induced by endophilin A1 knockdown was also rescued by overexpression of p140Cap or cortactin (Figure 8I-8K), indicating that endophilin A1-p140Cap regulates reorganization of actin cytoskeleton through cortactin in spine morphogenesis, synapse formation and synaptic function.". Experimental description: - "The cDNA fragments for mouse endophilin (EEN) A1, A2, A3 and B1 were amplified from a mouse brain ..." - "Primary neuronal cultures from rat hippocampi ..." - "Moreover, in agreement with previous reports11, immunogold labeling of ultrathin sections with antibodies to endophilin A1 detected its signals in the postsynaptic spines of mouse hippocampus (Figure 1E)."

Annotated activities:
1. activity of Sh3gl2 [PMID 25771685]
   part of: postsynaptic actin cytoskeleton organization (occurs in glutamatergic synapse (part of hippocampal formation)) [PMID 25771685]

Gene products: Sh3gl2